A biochemical reaction

## Equation
Nucleoside triphosphate + Pyruvate <=> NDP + Phosphoenolpyruvate

## Compounds
Pyruvate (C00022, C3H4O3)
Phosphoenolpyruvate (C00074, C3H5O6P)
Nucleoside triphosphate (C00201, C5H12O13P3R)
NDP (C00454, C5H11O10P2R)

## Substrate-product pairs
Nucleoside triphosphate / NDP (RC00002)
Pyruvate / Phosphoenolpyruvate (RC00015)

## Pathways
Pyruvate metabolism (map00620)
Metabolic pathways (map01100)

This reaction is NTP:pyruvate O2-phosphotransferase.
KEGG reaction R02320

## Enzymes
pyruvate kinase (EC 2.7.1.40)

## Orthologs
pyruvate kinase (PK, pyk, K00873): human PKM; budding yeast CDC19, PYK2; Arabidopsis PKp3, AT2G36580, AT3G04050, PKP-ALPHA, AT3G25960, AT3G49160, AT3G52990, AT3G55650, AT3G55810, AT4G26390, AT5G08570, PKP-BETA1, AT5G56350, AT5G63680; E. coli pykF, pykA
pyruvate kinase isozymes R/L (PKLR, K12406): human PKLR

## Cross-references
RHEA: 56963
